Organism: Homo sapiens
Location: Membrane; Multi-pass membrane protein
General function: Involved in inward rectifier potassium channel activity
Specific function: May be responsible for potassium buffering action of glial cells in the brain. Inward rectifier potassium channels are characterized by a greater tendency to allow potassium to flow into the cell rather than out of it. Their voltage dependence is regulated by the concentration of extracellular potassium; as external potassium is raised, the voltage range of the channel opening shifts to more positive voltages. The inward rectification is mainly due to the blockage of outward current by internal magnesium. Can be blocked by extracellular barium and cesium
Domains: IRK (PF01007)

Associated metabolites
Magnesium

Gene Ontology
Component: membrane; cell part
Function: substrate-specific transmembrane transporter activity; inward rectifier potassium channel activity; voltage-gated potassium channel activity; potassium channel activity; cation channel activity; ion channel activity; ion transmembrane transporter activity; transmembrane transporter activity; transporter activity
Process: cation transport; ion transport; transport; establishment of localization; monovalent inorganic cation transport; potassium ion transport

References
PMID 15489334, PMID 16710414, PMID 8995301, PMID 10659995, PMID 19420365, PMID 19289823

Protein: ATP-sensitive inward rectifier potassium channel 10 (gene KCNJ10, UniProt P78508, HMDBP08735, locus 1q23.2); also called ATP-dependent inwardly rectifying potassium channel Kir4.1, Inward rectifier K(+) channel Kir1.2, Potassium channel, inwardly rectifying subfamily J member 10